Complex: GBAF (SWI/SNF) ATP-dependent chromatin remodeling complex, ACTL6A-BICRAL-SMARCA2 variant
Organism: Homo sapiens
Complex Portal accession: CPX-4203
Also called: GBAF complex; non-canonical SWI/SNF complex; non-canonical BAF complex; mammalian SWI/SNF complex; GBAF ATP-dependent chromatin remodeling complex; SWI/SNF ATP-dependent chromatin remodelling complex; GBAF chromatin remodeling complex; SWI/SNF complex; SWItch/Sucrose Non-Fermentable complex; BAF complex; BRM-associated factors complex; mSWI/SNF complex; GLTSCR1L-containing chromatin remodeling complex; ncBAF complex; non-canonical BRD9-containing BAF chromatin remodeling complex

The SWI/SNF complexes have been reported as consisting of 8 to 14 subunits. It is likely that the two ATPases, SMARCA2/BRM and SMARCA4/BRG1, do not co-occur in the same complex. It is unclear if the 3 BCL7 protein occur in the same complex or form further variants. May contain 2 instances of subunit SMARCC1. Closely related to BICRA (GLTSCR1) variant (CPX-4084). Distinguished from the canonical SWI/SNF complexes by the inclusion of BCL7A/B/C, BICRAL, BRD9 and SS18 and lack of canonical core subunits ARID1A/B (O14497/Q8NFD5), DPF2 (Q92785), SMARCB1 (Q12824), or SMARCE1 (Q969G3).

Properties: The SWI/SNF complexes have been reported as consisting of 8 to 14 subunits. It is likely that the two ATPases, SMARCA2/BRM and SMARCA4/BRG1, do not co-occur in the same complex. It is unclear if the 3 BCL7 protein occur in the same complex or form further variants. May contain 2 instances of subunit SMARCC1. Closely related to BICRA (GLTSCR1) variant (CPX-4084). Distinguished from the canonical SWI/SNF complexes by the inclusion of BCL7A/B/C, BICRAL, BRD9 and SS18 and lack of canonical core subunits ARID1A/B (O14497/Q8NFD5), DPF2 (Q92785), SMARCB1 (Q12824), or SMARCE1 (Q969G3).

Gene Ontology: positive regulation of cell population proliferation (GO:0008284); GBAF complex (GO:0140288); chromatin remodeling (GO:0006338); ATPase activity (GO:0016887); chromatin (GO:0000785); ATP binding (GO:0005524); negative regulation of cell differentiation (GO:0045596); regulation of transcription from RNA polymerase II promoter (GO:0006357); positive regulation of stem cell population maintenance (GO:1902459); ATPase-dependent chromatin remodeler activity (GO:0140658)

Components:
1. ACTL6A (Actin-like protein 6A, UniProt O96019)
2. SMARCA2 (SWI/SNF-related matrix-associated actin-dependent regulator of chromatin subfamily A member 2, UniProt P51531)
3. ACTB (Actin, cytoplasmic 1, UniProt P60709)
4. SS18 (Protein SSXT, UniProt Q15532)
5. BCL7A (B-cell CLL/lymphoma 7 protein family member A, UniProt Q4VC05)
6. BICRAL (BRD4-interacting chromatin-remodeling complex-associated protein-like, UniProt Q6AI39)
7. BCL7C (B-cell CLL/lymphoma 7 protein family member C, UniProt Q8WUZ0)
8. SMARCC1 (SWI/SNF complex subunit SMARCC1, UniProt Q92922)
9. SMARCD1 (SWI/SNF-related matrix-associated actin-dependent regulator of chromatin subfamily D member 1, UniProt Q96GM5)
10. BCL7B (B-cell CLL/lymphoma 7 protein family member B, UniProt Q9BQE9)
11. BRD9 (Bromodomain-containing protein 9, UniProt Q9H8M2)

Disease: Malignant rhabdoid tumour (MRT) [EFO:0005701]: a very aggressive form of tumour originally described as a variant of Wilms tumour, which is primarily a kidney tumour that occurs mainly in children.; Synovial sarcoma [EFO:0001376]: A malignant neoplasm characterized by the chromosomal translocation t(X;18)(p11;q11). It can occur at any age, but mainly affects young adults, more commonly males. Although any site can be affected, the vast majority of the cases arise in the deep soft tissues of extremities, especially around the knee. Microscopically, synovial sarcoma is classified as monophasic (with a spindle or epithelial cell component) or biphasic (with both spindle and epithelial cell components). Synovial sarcomas can recur or metastasize to the lungs, bones, and lymph nodes.; Cancer [MONDO:0004992]: a variety of mutations in several subunits can cause a wide range of cancers. Mutations in the BGM homologue BRG1 (P51532) are particularly linked to tumorigenesis.
EC: 3.6.4
Evidence: biological system reconstruction evidence based on inference from background scientific knowledge used in manual assertion (ECO:0005547)
References: PMID PPR59167, PMID 11790558, PMID 23644491, PMID 9843504, PMID 28408647, PMID 30397315, PMID 12620226, PMID 29374058, PMID 30510198